MNXR156216: CDP-ethanolamine: diacylglycerol ethanolamine phosphotransferase (20:5(5Z,8Z,11Z,14Z,17Z)/18:1(9Z))

Reaction: 1,2-Diacyl-sn-glycerol(20:5(5Z,8Z,11Z,14Z,17Z)/18:1(9Z)) (MNXM1091569) + CDP-ethanolamine (MNXM1103456) = Phosphatidylethanolamine(20:5(5Z,8Z,11Z,14Z,17Z)/18:1(9Z)) (MNXM1093903) + CMP (MNXM1103302)
Not balanced or not checked.
Compounds:
- 1,2-Diacyl-sn-glycerol(20:5(5Z,8Z,11Z,14Z,17Z)/18:1(9Z)) (MNXM1091569; biggM:12dgr205n31819Z)
- CDP-ethanolamine (MNXM1103456; chebi:57876), C11H19N4O11P2, charge -1, SMILES NC1=NC(=O)N([C@@H]2O[C@H](COP(=O)([O-])OP(=O)([O-])OCC[NH3+])[C@@H](O)[C@H]2O)C=C1
- Phosphatidylethanolamine(20:5(5Z,8Z,11Z,14Z,17Z)/18:1(9Z)) (MNXM1093903; biggM:pe205n31819Z)
- CMP (MNXM1103302; chebi:60377), C9H12N3O8P, charge -2, SMILES NC1=NC(=O)N([C@@H]2O[C@H](COP(=O)([O-])[O-])[C@@H](O)[C@H]2O)C=C1

The same reaction in each source database:
- BiGG ETHAPT_EPA_OLE_c (CDP-ethanolamine: diacylglycerol ethanolamine phosphotransferase (20:5(5Z,8Z,11Z,14Z,17Z)/18:1(9Z))): CMP C9H12N3O8P + H+ + Phosphatidylethanolamine(20:5(5Z,8Z,11Z,14Z,17Z)/18:1(9Z)) = CDPethanolamine C11H19N4O11P2 + 1,2-Diacyl-sn-glycerol(20:5(5Z,8Z,11Z,14Z,17Z)/18:1(9Z))
